Organism: Homo sapiens
EC: 3.6.4.13
Specific function: ATP-dependent RNA helicase which is a subunit of the eIF4F complex involved in cap recognition and is required for mRNA binding to ribosome. In the current model of translation initiation, eIF4A unwinds RNA secondary structures in the 5'-UTR of mRNAs which is necessary to allow efficient binding of the small ribosomal subunit, and subsequent scanning for the initiator codon.

## Associated metabolites
Adenosine triphosphate; Water; ADP; Phosphate

## Pathways
Nucleocytoplasmic transport (map03013)

## Gene Ontology
Biological process: nuclear-transcribed mRNA poly(A) tail shortening; cytokine-mediated signaling pathway; regulation of translational initiation; virus-host interaction
Cellular component: cytosol; eukaryotic translation initiation factor 4F complex
Molecular function: translation initiation factor activity; helicase activity; ATP-dependent helicase activity; ATP binding

Protein: Eukaryotic initiation factor 4A-II (gene EIF4A2, UniProt Q14240, HMDBP11794, locus 3q28); also called eIF-4A-II, eIF4A-II, ATP-dependent RNA helicase eIF4A-2